# EutR regulon

Organism: Pseudomonas fluorescens Pf-5
Source: RegPrecise 3
Regulator type: Transcription factor
Size: 5 genes in 1 operons
Method: comparative genomics reconstruction; positions are relative to the first gene's start codon

Regulated operons:
Operon eutR-COG1335-eutB-eutA-eutT
  Sites: CATGTAGCGTCTATTACATA at -77 (score 5.5); TATGAAATAAAAACGACATC at -38 (score 4.4)
  eutR (PFL_2247): Transcriptional regulator of ethanolamine utilization, RpiR family
  COG1335 (PFL_2246): Amidases related to nicotinamidase
  eutB (PFL_2245): glutamine synthetase family protein
  eutA (PFL_2244): putative N-formylglutamate amidohydrolase family protein
  eutT (PFL_2243): Ethanolamine permease, APC family

Biological process: Ethanolamine utilization
Effector: Ethanolamine
Regulator family: RpiR
Regulator locus tag: PFL_2247
Regulog: EutR - Pseudomonadaceae
